2-Hydroxy-2-methylbutyronitriles (cpd21875) in ModelSEED biochemistry

formula C5H9NO, charge 0, mass 99.0; SMILES CCC(C)(O)C#N; InChIKey VMEHOTODTPXCKT-UHFFFAOYSA-N

Synonyms: (2S)-2-hydroxy-2-methylbutanenitrile; 2-hydroxy-2-cyanobutane; 2-hydroxy-2-methylbutanenitrile; butanone cyanohydrin; ethyl methyl ketone cyanohydrin; methyl ethyl cyanohydrin; methyl ethyl ketone cyanohydrin

MetaCyc 2-Hydroxy-2-methylbutyronitriles, CPD-12700; ChEBI 60954

Formed in:
- NADPH + O2 + H+ + 2-methylbutyronitrile => H2O + NADP + 2-Hydroxy-2-methylbutyronitriles (rxn25732, EC 1.14.13.-)
- O2 + Reduced flavin + 2-methylbutyronitrile <=> H2O + H+ + Flavin + 2-Hydroxy-2-methylbutyronitriles (rxn43953)
- O2 + Reduced flavin + (E)-2-methylbutanal oxime <=> 2 H2O + H+ + Flavin + 2-Hydroxy-2-methylbutyronitriles (rxn47207)
- O2 + 2-methylbutanal oxime + reduced [NADPH--hemoprotein reductase] <=> 2 H2O + H+ + 2-Hydroxy-2-methylbutyronitriles + oxidized [NADPH--hemoprotein reductase] (rxn49824)
- NADPH + O2 + H+ + 2-methylbutyronitrile => H2O + NADP + 2-Hydroxy-2-methylbutyronitriles (rxn49833)
- O2 + 2-methylbutyronitrile + reduced [NADPH--hemoprotein reductase] <=> H2O + H+ + 2-Hydroxy-2-methylbutyronitriles + oxidized [NADPH--hemoprotein reductase] (rxn53226)
Consumed in:
- 2-Hydroxy-2-methylbutyronitriles + UDP-GLUCOSE <=> UDP + H+ + Lotaustralin (rxn25733, EC 2.4.1.63)
- 2-Hydroxy-2-methylbutyronitriles <=> HCN + MEK (rxn28490, EC 4.1.2.37)
- UDP-glucose + 2-Hydroxy-2-methylbutyronitriles <=> UDP + H+ + Lotaustralin (rxn37425, EC 1.11.1.13, 1.16.3.-)